MNXR101341: D-Malate exchange

Reaction: (R)-malate [side 1] = (R)-malate [side 2]
Mass and charge balanced. Transport between compartments.

The same reaction in each source database:
- BiGG EX_mal__D_e (D-Malate exchange): D-Malate [model boundary] = D-Malate [extracellular]
- BiGG MALDtex (D-Malate transport via diffusion (extracellular to periplasm)): D-Malate [periplasm] = D-Malate [extracellular]
- BiGG MAL_D_Et (D-Malate transport (transport mechanism unknown - evidence from biolog data)): D-Malate [cytosol] = D-Malate [extracellular]
- ModelSEED rxn08864 (D-Malate transport via diffusion (extracellular to periplasm); D-Malate transport via diffusion; MALDtex): D-Malate [inside] = D-Malate [outside]
